Reaction catalysed:
- EDTA + 2 FMNH2 + 2 O2 = ethylenediaminediacetate + 2 FMN + 2 glyoxylate + 2 H2O + 3 H(+)
Rhea reactions: EDTA + 2 FMNH2 + 2 O2 = ethylenediaminediacetate + 2 FMN + 2 glyoxylate + 2 H2O + 3 H(+) (RHEA:40987)

This is EC 1.14.14.33, ethylenediaminetetraacetate monooxygenase.
Class: Oxidoreductases (EC 1.-.-.-) > Acting on paired donors, with incorporation or reduction of molecular oxygen. The oxygen incorporated need not be derived from O2 (EC 1.14.-.-) > With reduced flavin or flavoprotein as one donor, and incorporation of one atom of oxygen (EC 1.14.14.-)
Comments:
- The enzyme is part of a two component system that also includes EC 1.5.1.42 which provides reduced flavin mononucleotide for this enzyme.
- While the enzyme has a substrate overlap with EC 1.14.14.10, it has a much wider substrate range, which includes nitrilotriacetate (NTA) and diethylenetriaminepentaacetate (DTPA) in addition to EDTA.
